Organism: Homo sapiens
Source: PhosphoSitePlus regulatory sites

Modified sites with a known effect (1):
- T141 phosphorylation: IFLTKDGtVQLGDFG | domain Pkinase | function: enzymatic activity, induced | process: cell cycle regulation; carcinogenesis, induced; DNA repair, induced; cell growth, induced; apoptosis, induced; transcription, induced | PMID 28426283; 30928383

Protein: NEK1 (NIMA related kinase 1)
Protein type: EC 2.7.11.1; KINASE; Kinase, protein; Protein kinase, Other; Protein kinase, Ser/Thr (non-receptor)
UniProt: Q96PY6
